Reaction catalysed:
- a carboxylic ester + H2O = an alcohol + a carboxylate + H(+)
Rhea reactions: a carboxylic ester + H2O = an alcohol + a carboxylate + H(+) (RHEA:21164)
Cofactors recorded on its proteins: Zn(2+) (1)
Pathways recorded on its proteins:
- Cofactor biosynthesis; biotin biosynthesis (3)
- Secondary metabolite biosynthesis (2)
- Secondary metabolite biosynthesis; flavonoid biosynthesis (2)
- Mycotoxin biosynthesis; patulin biosynthesis (2)
- Secondary metabolite metabolism; methylglyoxal degradation; (R)-lactate from methylglyoxal (1)

Swiss-Prot proteins (196 in 133 organisms):
- Actinidia eriantha (Velvet vine) (Actinidia fulvicoma var. lanata): CXE1 (Q0ZPV7)
- Amycolatopsis mediterranei (strain S699) (Nocardia mediterranei): cut1 (P0DX29)
- Apis mellifera (Honeybee): B2D0J5
- Arabidopsis thaliana (Mouse-ear cress): CXE11 (Q9LK21), CXE12 (Q9SMN0), CXE13 (Q9SMM9), CXE16 (Q8LED9), CXE17 (Q9LFR7), CXE18 (Q9LT10), CXE1 (Q9LMA7), CXE20 (Q9LVB8), CXE2 (Q9SX78), CXE3 (Q9FX92), CXE4 (Q9FX93), CXE5 (Q9FX94), CXE6 (Q9SX25), CXE7 (Q9ZQ91), CXE8 (O64640), CXE9 (O64641), SAG101 (Q4F883)
- Aspergillus clavatus (strain ATCC 1007 / CBS 513.65 / DSM 816 / NCTC 3887 / NRRL 1 / QM 1276 / 107): patB (A1CFK9)
- Bacillus subtilis (strain 168): est (O32232), nap (P96688), ybfK (O31452)
- Bombus ignitus (Fiery-tailed bumble bee): vCaE (A0A8B0RBM2)
- Bos taurus (Bovine): OVCA2 (Q3SZ07)
- Botrytis cinerea (strain B05.10) (Noble rot fungus) (Botryotinia fuckeliana): lip1 (Q5XTQ4)
- Caenorhabditis briggsae: ges-1 (Q04456)
- Caenorhabditis elegans: ges-1 (Q04457), cest-33 (Q07085)
- Canis lupus familiaris (Dog) (Canis familiaris): CES5A (Q6AW47)
- Cellvibrio japonicus (strain Ueda107) (Pseudomonas fluorescens subsp. cellulosa): bioC (B3PI89)
- Citrobacter koseri (strain ATCC BAA-895 / CDC 4225-83 / SGSC4696): frsA (A8AKP9)
- Cochliobolus lunatus (Filamentous fungus) (Curvularia lunata): clz11 (A0A345BJN2)
- Culex pipiens (House mosquito): B1 (P16854), P21370
- Danio rerio (Zebrafish) (Brachydanio rerio): ovca2 (Q503Y4)
- Drosophila mauritiana (Fruit fly): Est-6 (P47982)
- Drosophila melanogaster (Fruit fly): Est-6 (P08171), Est-P (P18167)
- Drosophila miranda (Fruit fly): Est-5A (O16168), Est-5B (O16170), Est-5C (O16169)
- Drosophila mojavensis (Fruit fly): Est-4 (P10094), Est-5 (P10095)
- Drosophila persimilis (Fruit fly): Est-5A (O16173), Est-5B (O16172), Est-5C (O16171)
- Drosophila pseudoobscura pseudoobscura (Fruit fly): Est-5A (P25727), Est-5B (P25726), Est-5C (P25725)
- Drosophila simulans (Fruit fly): Est-6 (Q08662)
- Drosophila virilis (Fruit fly): EstS (Q05487)
- Enterobacter sp. (strain 638): frsA (A4W6X1)
- Erwinia tasmaniensis (strain DSM 17950 / CFBP 7177 / CIP 109463 / NCPPB 4357 / Et1/99): frsA (B2VHN2)
- Escherichia coli (strain 55989 / EAEC): frsA (B7L3Z1)
- Escherichia coli (strain ATCC 8739 / DSM 1576 / NBRC 3972 / NCIMB 8545 / WDCM 00012 / Crooks): frsA (B1J0Z5)
- Escherichia coli (strain K12 / DH10B): frsA (B1XDY2)
- Escherichia coli (strain K12 / MC4100 / BW2952): frsA (C4ZT96)
- Escherichia coli (strain K12): frsA (P04335)
- Escherichia coli (strain SE11): frsA (B6I019)
- Escherichia coli (strain SMS-3-5 / SECEC): frsA (B1LHT5)
- Escherichia coli (strain UTI89 / UPEC): frsA (Q1RFT1)
- Escherichia coli O127:H6 (strain E2348/69 / EPEC): frsA (B7UJC7)
- Escherichia coli O139:H28 (strain E24377A / ETEC): frsA (A7ZHZ8)
- Escherichia coli O157:H7: frsA (Q8X7N7)
- Escherichia coli O157:H7 (strain EC4115 / EHEC): frsA (B5Z1I3)
- Escherichia coli O17:K52:H18 (strain UMN026 / ExPEC): frsA (B7N8H0)
- Escherichia coli O1:K1 / APEC: frsA (A1A7V0)
- Escherichia coli O45:K1 (strain S88 / ExPEC): frsA (B7MC89)
- Escherichia coli O6:H1 (strain CFT073 / ATCC 700928 / UPEC): frsA (Q8FKM5)
- Escherichia coli O6:K15:H31 (strain 536 / UPEC): frsA (Q0TL77)
- Escherichia coli O7:K1 (strain IAI39 / ExPEC): frsA (B7NK86)
- Escherichia coli O8 (strain IAI1): frsA (B7M268)
- Escherichia coli O81 (strain ED1a): frsA (B7MQ75)
- Escherichia coli O9:H4 (strain HS): frsA (A7ZWK2)
- Escherichia fergusonii (strain ATCC 35469 / DSM 13698 / CCUG 18766 / IAM 14443 / JCM 21226 / LMG 7866 / NBRC 102419 / NCTC 12128 / CDC 0568-73): frsA (B7LNG1)
- Felis catus (Cat) (Felis silvestris catus): CES5A (Q8I034)
- Fungal sp. (strain ATCC 74256): phiG (A0A348HAY2)
- Geobacillus stearothermophilus (Bacillus stearothermophilus): est (Q06174)
- Gibberella moniliformis (strain M3125 / FGSC 7600) (Maize ear and stalk rot fungus) (Fusarium verticillioides): FVEG_12634 (W7MSI0)
- Gibberella zeae (strain ATCC MYA-4620 / CBS 123657 / FGSC 9075 / NRRL 31084 / PH-1) (Wheat head blight fungus) (Fusarium graminearum): FGL4 (I1RHF8), LIP5 (I1RIF1)
- Glycine max (Soybean) (Glycine hispida): HIDH (Q5NUF3)
- Glycyrrhiza echinata (Licorice): HIDM (Q5NUF4)
- Helianthus annuus (Common sunflower): P81098
- Heliothis virescens ascovirus 3e (HvAV-3e): ORF19 (A4KX74)
- Homo sapiens (Human): CES1 (P23141), CES2 (O00748), CES3 (Q6UWW8), CES5A (Q6NT32), OVCA2 (Q8WZ82)
- Klebsiella pneumoniae subsp. pneumoniae (strain ATCC 700721 / MGH 78578): frsA (A6T533)
- Klebsiella variicola (strain 342) (Klebsiella pneumoniae): frsA (B5Y1D9)
- Macaca fascicularis (Crab-eating macaque) (Cynomolgus monkey): CES1 (O46421)
- Mesocricetus auratus (Golden hamster): Q64419
- Mus musculus (Mouse): Ces1c (P23953), Ces1d (Q8VCT4), Ces1e (Q64176), Ces1f (Q91WU0), Ces1 (Q8VCC2), Ces3a (Q63880), Ces3b (Q8VCU1), Ces5a (Q6AW46), Ovca2 (Q9D7E3)
- Mycobacterium tuberculosis (strain ATCC 25618 / H37Rv): Rv0045c (I6XU97), lipF (O06350), lipV (L0TC47), nlhH (P9WK87)
- Mycobacterium tuberculosis (strain CDC 1551 / Oshkosh): lipF (Q7D5F9), nlhH (P9WK86)
- Myzus persicae (Green peach aphid) (Aphis persicae): P35501, P35502
- Oryctolagus cuniculus (Rabbit): P12337, CES2 (P14943)
- Ovis aries (Sheep): CES5A (Q3T930)
- Pectobacterium atrosepticum (strain SCRI 1043 / ATCC BAA-672) (Erwinia carotovora subsp. atroseptica): frsA (Q6D1I1)
- Pectobacterium carotovorum subsp. carotovorum (strain PC1): frsA (C6DCX9)
- Penicillium expansum (Blue mold rot fungus): patB (A0A075TXZ3)
- Phoma sp. (strain ATCC 20986 / MF5453): M8 (A0A3G1DJF0)
- Photobacterium profundum (strain SS9): frsA (Q6LTX5)
- Photorhabdus laumondii subsp. laumondii (strain DSM 15139 / CIP 105565 / TT01) (Photorhabdus luminescens subsp. laumondii): frsA (Q7N7B3)
- Pongo abelii (Sumatran orangutan) (Pongo pygmaeus abelii): CES3 (Q5RCL7)
- Pseudomonas aeruginosa (strain ATCC 15692 / DSM 22644 / CIP 104116 / JCM 14847 / LMG 12228 / 1C / PRS 101 / PAO1): estA (O33407), tesA (Q9HZY8)
- Pseudomonas fluorescens: estA (Q51758), estB (Q53547)
- Pseudomonas putida (Arthrobacter siderocapsulatus): estA (Q6B6R8)
- Pseudomonas putida (strain ATCC 47054 / DSM 6125 / CFBP 8728 / NCIMB 11950 / KT2440): estP (Q88QS0)
- Rattus norvegicus (Rat): Ces1c (P10959), Ces1d (P16303), Ces1e (Q63108), Ces1f (Q64573), Ces5a (Q5GRG2), Q63010
- Saccharophagus degradans (strain 2-40 / ATCC 43961 / DSM 17024): bioC (Q21FY5)
- Salmonella agona (strain SL483): frsA (B5EWK1)
- Salmonella arizonae (strain ATCC BAA-731 / CDC346-86 / RSK2980): frsA (A9MNR8)
- Salmonella choleraesuis (strain SC-B67): frsA (Q57ST6)
- Salmonella dublin (strain CT_02021853): frsA (B5FJX0)
- Salmonella enteritidis PT4 (strain P125109): frsA (B5R4S2)
- Salmonella gallinarum (strain 287/91 / NCTC 13346): frsA (B5R5R5)
- Salmonella heidelberg (strain SL476): frsA (B4T7Q1)
- Salmonella newport (strain SL254): frsA (B4SVW0)
- Salmonella paratyphi A (strain AKU_12601): frsA (B5BDQ1)
- Salmonella paratyphi A (strain ATCC 9150 / SARB42): frsA (Q5PF65)
- Salmonella paratyphi B (strain ATCC BAA-1250 / SPB7): frsA (A9MY08)
- Salmonella paratyphi C (strain RKS4594): frsA (C0Q6T7)
- Salmonella schwarzengrund (strain CVM19633): frsA (B4TZ86)
- Salmonella typhi: frsA (Q8Z933)
- Salmonella typhimurium (strain LT2 / SGSC1412 / ATCC 700720): frsA (P37722)
- Schizaphis graminum (Green bug aphid): SG1 (P81429), P81012, P81011
- Serratia proteamaculans (strain 568): frsA (A8GAD1)
- Shigella boydii serotype 18 (strain CDC 3083-94 / BS512): frsA (B2U3T0)
- Shigella boydii serotype 4 (strain Sb227): frsA (Q325P7)
- Shigella dysenteriae serotype 1 (strain Sd197): frsA (Q32J22)
- Shigella flexneri: frsA (Q83M81)
- Shigella flexneri serotype 5b (strain 8401): frsA (Q0T7R0)
- Shigella sonnei (strain Ss046): frsA (Q3Z598)
- Spodoptera frugiperda ascovirus 1a (SfAV-1a): ORF13 (Q0E588)
- Staphylococcus aureus (strain Mu50 / ATCC 700699): fphE (Q99R57)
- Staphylococcus aureus (strain NCTC 8325 / PS 47): fphB (Q2FV90), fphE (Q2FV39), frmB (Q2FUY3)
- Staphylococcus aureus (strain Newman): fphB (P0DYJ0), frmB (A0A0H3KFB7), gloB (P0DY75)
- Staphylococcus aureus (strain USA300): fphB (A0A0H2XJG5), fphE (Q2FDS6), fphH (A0A0H2XJL0), fphI (A0A0H2XI47)
- Sus scrofa (Pig): Q29550
- Teredinibacter turnerae (strain ATCC 39867 / T7901): bioC (C5BMZ8)
- Thermobifida fusca (Thermomonospora fusca): P86325
- Thermobifida fusca (strain YX): Tfu_2427 (Q47M62)
- Thermotoga maritima (strain ATCC 43589 / DSM 3109 / JCM 10099 / NBRC 100826 / MSB8): estD (Q9WYH1)
- Trichophyton mentagrophytes (strain ATCC MYA-4681 / CBS 112371) (Arthroderma benhamiae): ARB_00047 (D4AV38)
- Vibrio cholerae serotype O1 (strain ATCC 39315 / El Tor Inaba N16961): frsA (Q9KPT6)
- Vibrio cholerae serotype O1 (strain ATCC 39541 / Classical Ogawa 395 / O395): frsA (A5F605)
- Vibrio cholerae serotype O1 (strain M66-2): frsA (C3LQ48)
- Vibrio parahaemolyticus serotype O3:K6 (strain RIMD 2210633): frsA (Q87RV2)
- Vibrio vulnificus (strain CMCP6): frsA (Q8DF91)
- Vibrio vulnificus (strain YJ016): frsA (Q7MN61)
- Xenopus tropicalis (Western clawed frog) (Silurana tropicalis): ovca2 (A4II73)
- Yersinia enterocolitica serotype O:8 / biotype 1B (strain NCTC 13174 / 8081): frsA (A1JNX9)
- Yersinia pestis: frsA (Q8D170)
- Yersinia pestis (strain Pestoides F): frsA (A4TPK3)
- Yersinia pestis bv. Antiqua (strain Angola): frsA (A9R2X3)
- Yersinia pestis bv. Antiqua (strain Antiqua): frsA (Q1C4E4)
- Yersinia pestis bv. Antiqua (strain Nepal516): frsA (Q1CLC9)
- Yersinia pseudotuberculosis serotype I (strain IP32953): frsA (Q66DZ1)
- Yersinia pseudotuberculosis serotype IB (strain PB1/+): frsA (B2K659)
- Yersinia pseudotuberculosis serotype O:1b (strain IP 31758): frsA (A7FLI4)
- Yersinia pseudotuberculosis serotype O:3 (strain YPIII): frsA (B1JIH5)

This is EC 3.1.1.1, carboxylesterase.
Other names: ali-esterase; B-esterase; cocaine esterase; methylbutyrase; monobutyrase; procaine esterase
Class: Hydrolases (EC 3.-.-.-) > Acting on ester bonds (EC 3.1.-.-) > Carboxylic ester hydrolases (EC 3.1.1.-)
Comments:
- Wide specificity; also hydrolyzes vitamin A esters.
- The enzymes from microsomes also catalyze the reactions of EC 3.1.1.2, EC 3.1.1.5, EC 3.1.1.6, EC 3.1.1.23, EC 3.1.1.28, EC 3.1.2.2, EC 3.5.1.4 and EC 3.5.1.13.
- Formerly EC 3.1.1.12.
